Organism: Cricetulus griseus
Source: PhosphoSitePlus regulatory sites

Modified sites with a known effect (2):
- S55 phosphorylation: ISQVRRRsSLLGSQL | function: enzymatic activity, induced | PMID 15336703
- S194 phosphorylation: RCAKRRGsTCVLAGI | domain START | function: enzymatic activity, induced | PMID 15336703

Protein: Star (steroidogenic acute regulatory protein)
Protein type: Carrier; Lipid-binding; Mitochondrial
UniProt: P70114
